Organism: Nakamurella multipartita DSM 44233
Source: RegPrecise 3
Regulator type: Transcription factor
Size: 4 genes in 1 operons
Method: comparative genomics reconstruction; positions are relative to the first gene's start codon

Regulated operons:
Operon COG2364-Amir_5405-pdxT-Amir_2110
  Site: CAGACCAGTTT-(4)-CAACTGGTACT-(7)-CAGACCACATT at -61 (score 12.4)
  COG2364 (Namu_3401): putative integral membrane protein
  Amir_5405 (Namu_3400): putative integral membrane protein
  pdxT (Namu_3399): Pyridoxine biosynthesis glutamine amidotransferase, glutaminase subunit (EC 2.4.2.-)
  Amir_2110 (Namu_3398): protein of unknown function DUF28

Regulon: PdxR3 regulon
Biological process: Pyridoxine biosynthesis
Regulator family: GntR/MocR
Regulator locus tag: Namu_3402, Namu_1043
Regulog: PdxR3 - Frankineae/Propionibacterineae/Pseudonocardiaceae
